MNXR185540: cysteine-S-conjugate beta-lyase

Reaction: pyruvate + NH4(+) + 3-methyl-3-sulfanylhexan-1-ol = S-(1-hydroxy-3-methylhexan-3-yl)-L-cysteine + H2O
Mass and charge balanced.
Compounds:
- pyruvate (MNXM23; chebi:15361), C3H3O3, charge -1, SMILES CC(=O)C(=O)[O-]
- NH4(+) (MNXM729302; chebi:28938), H4N, charge 1, SMILES [H][N+]([H])([H])[H]
- 3-methyl-3-sulfanylhexan-1-ol (MNXM818929; chebi:146780), C7H16OS, charge 0, SMILES CCCC(C)(S)CCO
- S-(1-hydroxy-3-methylhexan-3-yl)-L-cysteine (MNXM748126; chebi:145805), C10H21NO3S, charge 0, SMILES CCCC(C)(CCO)SC[C@H]([NH3+])C(=O)[O-]
- H2O (WATER; mnx:WATER), H2O, charge 0, SMILES [H]O[H]
EC numbers: 4.4.1.13 (cysteine-S-conjugate beta-lyase)

The same reaction in each source database:
- MetaCyc RXN-19544: S-(6-hydroxy-4-methylhexan-4-yl)-L-cysteine + H2O => 3-methyl-3-sulfanylhexan-1-ol + pyruvate + ammonium
- Rhea 64740: S-(1-hydroxy-3-methylhexan-3-yl)-L-cysteine + H2O = 3-methyl-3-sulfanylhexan-1-ol + pyruvate + NH4(+)
- ModelSEED rxn44107: H2O + S-(6-hydroxy-4-methylhexan-4-yl)-L-cysteine = NH3 + Pyruvate + 3-methyl-3-sulfanylhexan-1-ol
